Pathway design for metabolic engineering of Yarrowia lipolytica to produce free fatty acid
Metabolic Engineering of Oleaginous Yeast Yarrowia lipolytica for Overproduction of Fatty Acids. Rishikesh Ghogare, et al. Front Microbiol. 2020;11:1717. PMC7418586, F1

Schematic representation of the pathway design for metabolic engineering of Yarrowia lipolytica to produce free fatty acid. The genes to be deleted are shown with red font, whereas the gene targets for overexpression are shown with green font.

Candidate Homo sapiens genes, from OCR of the figure and alias matching: VPS52, FAT1, FANCA, ACY1, DAG1
